Organism: Homo sapiens

Regulation collected from pathway and interaction resources:
1. E2F4 (Transcription factor E2F4) regulates transcription of [this gene product] [HTRIdb; PMID 17531812]
2. FOXP3 (Forkhead box protein P3) regulates transcription of [this gene product] [HTRIdb; PMID 20554955]
3. Binding partners, no direction known: YWHAE [SPIKE; PMID 20936779]

Intercellular roles and location: intracellular, plasma membrane

Target: TBC1D3F
Identifier: A6NER0
Protein name: TBC1 domain family member 3F